FBRS: innate immunity interactions
Curated in InnateDB. Organism: Homo sapiens.

- FBRS interacts with RNF2 (physical association). affinity chromatography technology, PMID 22325352; coimmunoprecipitation, epithelial cell, prostate gland, PMID 24457600; affinity chromatography technology, PMID 24457600